RNQ1 (SGD:S000000533)
Organism: Saccharomyces cerevisiae S288C
Type: Gene Ontology causal activity model

Annotated activities:
- RNQ1 has no recorded biological process [GO_REF:0000015]
- RNQ1 has no recorded molecular function [GO_REF:0000015]
Other statements:
- RNQ1 (located in cytosol) [PMID 11511345]